Curated chemical-gene interactions, Comparative Toxicogenomics Database (part 4 of 8)
Organism: Mus musculus

- [lard co-treated with Cholesterol, Dietary co-treated with Dietary Sucrose co-treated with the compound co-treated with Glucose co-treated with 2,4-Dichlorophenoxyacetic Acid] results in increased expression of HAPLN1 mRNA (PMID 37567420)
- [lard co-treated with Cholesterol, Dietary co-treated with Dietary Sucrose co-treated with the compound co-treated with Glucose] results in increased expression of HAVCR1 mRNA (PMID 37567420)
- [lard co-treated with Cholesterol, Dietary co-treated with Dietary Sucrose co-treated with the compound co-treated with Glucose co-treated with Herbicides] results in decreased expression of HC mRNA (PMID 37567420)
- [lard co-treated with Cholesterol, Dietary co-treated with Dietary Sucrose co-treated with the compound co-treated with Glucose] results in increased expression of HC mRNA (PMID 37567420)
- [lard co-treated with Cholesterol, Dietary co-treated with Dietary Sucrose co-treated with the compound co-treated with Glucose] results in increased expression of HCAR2 mRNA (PMID 37567420)
- [lard co-treated with Cholesterol, Dietary co-treated with Dietary Sucrose co-treated with the compound co-treated with Glucose co-treated with 2,4-Dichlorophenoxyacetic Acid] results in decreased expression of HCRT mRNA (PMID 37567420)
- [lard co-treated with Cholesterol, Dietary co-treated with Dietary Sucrose co-treated with the compound co-treated with Glucose] results in decreased expression of HDC mRNA (PMID 37567420)
- [lard co-treated with Cholesterol, Dietary co-treated with Dietary Sucrose co-treated with the compound co-treated with Glucose] results in increased expression of HECTD2OS mRNA (PMID 37567420)
- [lard co-treated with Cholesterol, Dietary co-treated with Dietary Sucrose co-treated with the compound co-treated with Glucose co-treated with 2,4-Dichlorophenoxyacetic Acid] results in increased expression of HHIPL1 mRNA (PMID 37567420)
- [lard co-treated with Cholesterol, Dietary co-treated with Dietary Sucrose co-treated with the compound co-treated with Glucose co-treated with Herbicides] results in decreased expression of HIPK4 mRNA (PMID 37567420)
- [lard co-treated with Cholesterol, Dietary co-treated with Dietary Sucrose co-treated with the compound co-treated with Glucose co-treated with Glyphosate] results in increased expression of HK3 mRNA (PMID 37567420)
- [lard co-treated with Cholesterol, Dietary co-treated with Dietary Sucrose co-treated with the compound co-treated with Glucose co-treated with Glyphosate] results in increased expression of HMMR mRNA (PMID 37567420)
- [lard co-treated with Cholesterol, Dietary co-treated with Dietary Sucrose co-treated with the compound co-treated with Glucose co-treated with 2,4-Dichlorophenoxyacetic Acid] results in increased expression of HMOX1 mRNA (PMID 37567420)
- [lard co-treated with Cholesterol, Dietary co-treated with Dietary Sucrose co-treated with the compound co-treated with Glucose co-treated with Herbicides] results in decreased expression of HOXA2 mRNA (PMID 37567420)
- [lard co-treated with Cholesterol, Dietary co-treated with Dietary Sucrose co-treated with the compound co-treated with Glucose] results in increased expression of HP mRNA (PMID 37567420)
- [lard co-treated with Cholesterol, Dietary co-treated with Dietary Sucrose co-treated with the compound co-treated with Glucose] results in decreased expression of HRG mRNA (PMID 37567420)
- [lard co-treated with Cholesterol, Dietary co-treated with Dietary Sucrose co-treated with the compound co-treated with Glucose] results in decreased expression of HS6ST2 mRNA (PMID 37567420)
- Sorbic Acid affects the reaction [the compound affects the expression of HSD17B6 mRNA] (PMID 39519554)
- [lard co-treated with Cholesterol, Dietary co-treated with Dietary Sucrose co-treated with the compound co-treated with Glucose co-treated with 2,4-Dichlorophenoxyacetic Acid] results in decreased expression of HSF2BP mRNA (PMID 37567420)
- [lard co-treated with Cholesterol, Dietary co-treated with Dietary Sucrose co-treated with the compound co-treated with Glucose] results in decreased expression of HSPA1L mRNA (PMID 37567420)
- Phenylbutyrates inhibits the reaction [the compound results in increased expression of HSPA5 protein] (PMID 22698815)
- [lard co-treated with Cholesterol, Dietary co-treated with Dietary Sucrose co-treated with the compound co-treated with Glucose] results in increased expression of HTRA3 mRNA (PMID 37567420)
- [lard co-treated with Cholesterol, Dietary co-treated with Dietary Sucrose co-treated with the compound co-treated with Glucose] results in decreased expression of HYAL4 mRNA (PMID 37567420)
- [lard co-treated with Cholesterol, Dietary co-treated with Dietary Sucrose co-treated with the compound co-treated with Glucose] results in increased expression of HYDIN mRNA (PMID 37567420)
- [lard co-treated with Cholesterol, Dietary co-treated with Dietary Sucrose co-treated with the compound co-treated with Glucose] results in decreased expression of IDI1 mRNA (PMID 37567420)
- [lard co-treated with Cholesterol, Dietary co-treated with Dietary Sucrose co-treated with the compound co-treated with Glucose co-treated with Glyphosate] results in increased expression of IFI204 mRNA (PMID 37567420)
- [lard co-treated with Cholesterol, Dietary co-treated with Dietary Sucrose co-treated with the compound co-treated with Glucose] results in increased expression of IFI205 mRNA (PMID 37567420)
- [lard co-treated with Cholesterol, Dietary co-treated with Dietary Sucrose co-treated with the compound co-treated with Glucose co-treated with Glyphosate] results in increased expression of IFI206 mRNA (PMID 37567420)
- [lard co-treated with Cholesterol, Dietary co-treated with Dietary Sucrose co-treated with the compound co-treated with Glucose co-treated with Glyphosate] results in increased expression of IFI27L2A mRNA (PMID 37567420)
- [lard co-treated with Cholesterol, Dietary co-treated with Dietary Sucrose co-treated with the compound co-treated with Glucose co-treated with Glyphosate] results in increased expression of IFI47 mRNA (PMID 37567420)
- [lard co-treated with Cholesterol, Dietary co-treated with Dietary Sucrose co-treated with the compound co-treated with Glucose co-treated with Glyphosate] results in increased expression of IFIT1 mRNA (PMID 37567420)
- [lard co-treated with Cholesterol, Dietary co-treated with Dietary Sucrose co-treated with the compound co-treated with Glucose co-treated with Glyphosate] results in increased expression of IFIT2 mRNA (PMID 37567420)
- [lard co-treated with Cholesterol, Dietary co-treated with Dietary Sucrose co-treated with the compound co-treated with Glucose co-treated with Glyphosate] results in increased expression of IFIT3 mRNA (PMID 37567420)
- [lard co-treated with Cholesterol, Dietary co-treated with Dietary Sucrose co-treated with the compound co-treated with Glucose co-treated with Glyphosate] results in increased expression of IFIT3B mRNA (PMID 37567420)
- [lard co-treated with Cholesterol, Dietary co-treated with Dietary Sucrose co-treated with the compound co-treated with Glucose co-treated with Glyphosate] results in increased expression of IFITM7 mRNA (PMID 37567420)
- [lard co-treated with Cholesterol, Dietary co-treated with Dietary Sucrose co-treated with the compound co-treated with Glucose] results in decreased expression of IFITM7 mRNA (PMID 37567420)
- [the compound co-treated with Sodium Benzoate] results in increased expression of IFNG protein (PMID 39519554)
- [the compound co-treated with Sorbic Acid] results in increased expression of IFNG protein (PMID 39519554)
- [lard co-treated with Cholesterol, Dietary co-treated with Dietary Sucrose co-treated with the compound co-treated with Glucose] results in decreased expression of IGF2BP1 mRNA (PMID 37567420)
- [lard co-treated with Cholesterol, Dietary co-treated with Dietary Sucrose co-treated with the compound co-treated with Glucose co-treated with 2,4-Dichlorophenoxyacetic Acid] results in increased expression of IGFN1 mRNA (PMID 37567420)
- [lard co-treated with Cholesterol, Dietary co-treated with Dietary Sucrose co-treated with the compound co-treated with Glucose co-treated with Glyphosate] results in decreased expression of IGHM mRNA (PMID 37567420)
- [lard co-treated with Cholesterol, Dietary co-treated with Dietary Sucrose co-treated with the compound co-treated with Glucose co-treated with 2,4-Dichlorophenoxyacetic Acid] results in increased expression of IGHV10-1 mRNA (PMID 37567420)
- [lard co-treated with Cholesterol, Dietary co-treated with Dietary Sucrose co-treated with the compound co-treated with Glucose co-treated with Herbicides] results in increased expression of IGHV1-20 mRNA (PMID 37567420)
- [lard co-treated with Cholesterol, Dietary co-treated with Dietary Sucrose co-treated with the compound co-treated with Glucose co-treated with Herbicides] results in increased expression of IGHV1-36 mRNA (PMID 37567420)
- [lard co-treated with Cholesterol, Dietary co-treated with Dietary Sucrose co-treated with the compound co-treated with Glucose] results in decreased expression of IGHV1-54 mRNA (PMID 37567420)
- [lard co-treated with Cholesterol, Dietary co-treated with Dietary Sucrose co-treated with the compound co-treated with Glucose co-treated with 2,4-Dichlorophenoxyacetic Acid] results in increased expression of IGHV1-58 mRNA (PMID 37567420)
- [lard co-treated with Cholesterol, Dietary co-treated with Dietary Sucrose co-treated with the compound co-treated with Glucose co-treated with Herbicides] results in increased expression of IGHV1-64 mRNA (PMID 37567420)
- [lard co-treated with Cholesterol, Dietary co-treated with Dietary Sucrose co-treated with the compound co-treated with Glucose co-treated with Glyphosate] results in increased expression of IGHV1-74 mRNA (PMID 37567420)
- [lard co-treated with Cholesterol, Dietary co-treated with Dietary Sucrose co-treated with the compound co-treated with Glucose] results in decreased expression of IGHV1-76 mRNA (PMID 37567420)
- [lard co-treated with Cholesterol, Dietary co-treated with Dietary Sucrose co-treated with the compound co-treated with Glucose co-treated with 2,4-Dichlorophenoxyacetic Acid] results in increased expression of IGHV1-80 mRNA (PMID 37567420)
- [lard co-treated with Cholesterol, Dietary co-treated with Dietary Sucrose co-treated with the compound co-treated with Glucose] results in decreased expression of IGHV1-80 mRNA (PMID 37567420)
- [lard co-treated with Cholesterol, Dietary co-treated with Dietary Sucrose co-treated with the compound co-treated with Glucose co-treated with Herbicides] results in increased expression of IGHV3-1 mRNA (PMID 37567420)
- [lard co-treated with Cholesterol, Dietary co-treated with Dietary Sucrose co-treated with the compound co-treated with Glucose co-treated with 2,4-Dichlorophenoxyacetic Acid] results in increased expression of IGHV5-9-1 mRNA (PMID 37567420)
- [lard co-treated with Cholesterol, Dietary co-treated with Dietary Sucrose co-treated with the compound co-treated with Glucose co-treated with 2,4-Dichlorophenoxyacetic Acid] results in increased expression of IGHV7-1 mRNA (PMID 37567420)
- [lard co-treated with Cholesterol, Dietary co-treated with Dietary Sucrose co-treated with the compound co-treated with Glucose] results in decreased expression of IGHV7-1 mRNA (PMID 37567420)
- [lard co-treated with Cholesterol, Dietary co-treated with Dietary Sucrose co-treated with the compound co-treated with Glucose co-treated with 2,4-Dichlorophenoxyacetic Acid] results in decreased expression of IGKV1-133 mRNA (PMID 37567420)
- [lard co-treated with Cholesterol, Dietary co-treated with Dietary Sucrose co-treated with the compound co-treated with Glucose] results in decreased expression of IGKV1-135 mRNA (PMID 37567420)
- [lard co-treated with Cholesterol, Dietary co-treated with Dietary Sucrose co-treated with the compound co-treated with Glucose co-treated with Glyphosate] results in increased expression of IGKV14-100 mRNA (PMID 37567420)
- [lard co-treated with Cholesterol, Dietary co-treated with Dietary Sucrose co-treated with the compound co-treated with Glucose] results in decreased expression of IGKV14-100 mRNA (PMID 37567420)
- [lard co-treated with Cholesterol, Dietary co-treated with Dietary Sucrose co-treated with the compound co-treated with Glucose co-treated with 2,4-Dichlorophenoxyacetic Acid] results in increased expression of IGKV15-103 mRNA (PMID 37567420)
- [lard co-treated with Cholesterol, Dietary co-treated with Dietary Sucrose co-treated with the compound co-treated with Glucose co-treated with 2,4-Dichlorophenoxyacetic Acid] results in increased expression of IGKV1-88 mRNA (PMID 37567420)
- [lard co-treated with Cholesterol, Dietary co-treated with Dietary Sucrose co-treated with the compound co-treated with Glucose] results in increased expression of IGKV2-112 mRNA (PMID 37567420)
- [lard co-treated with Cholesterol, Dietary co-treated with Dietary Sucrose co-treated with the compound co-treated with Glucose] results in decreased expression of IGKV3-12 mRNA (PMID 37567420)
- [lard co-treated with Cholesterol, Dietary co-treated with Dietary Sucrose co-treated with the compound co-treated with Glucose co-treated with Herbicides] results in increased expression of IGKV3-5 mRNA (PMID 37567420)
- [lard co-treated with Cholesterol, Dietary co-treated with Dietary Sucrose co-treated with the compound co-treated with Glucose co-treated with Glyphosate] results in increased expression of IGKV3-7 mRNA (PMID 37567420)
- [lard co-treated with Cholesterol, Dietary co-treated with Dietary Sucrose co-treated with the compound co-treated with Glucose] results in decreased expression of IGKV4-53 mRNA (PMID 37567420)
- [lard co-treated with Cholesterol, Dietary co-treated with Dietary Sucrose co-treated with the compound co-treated with Glucose co-treated with Glyphosate] results in decreased expression of IGKV4-55 mRNA (PMID 37567420)
- [lard co-treated with Cholesterol, Dietary co-treated with Dietary Sucrose co-treated with the compound co-treated with Glucose co-treated with Glyphosate] results in increased expression of IGKV4-57 mRNA (PMID 37567420)
- [lard co-treated with Cholesterol, Dietary co-treated with Dietary Sucrose co-treated with the compound co-treated with Glucose co-treated with Glyphosate] results in increased expression of IGKV4-61 mRNA (PMID 37567420)
- [lard co-treated with Cholesterol, Dietary co-treated with Dietary Sucrose co-treated with the compound co-treated with Glucose] results in decreased expression of IGKV4-61 mRNA (PMID 37567420)
- [lard co-treated with Cholesterol, Dietary co-treated with Dietary Sucrose co-treated with the compound co-treated with Glucose co-treated with Herbicides] results in increased expression of IGKV4-63 mRNA (PMID 37567420)
- [lard co-treated with Cholesterol, Dietary co-treated with Dietary Sucrose co-treated with the compound co-treated with Glucose co-treated with Herbicides] results in increased expression of IGKV4-70 mRNA (PMID 37567420)
- [lard co-treated with Cholesterol, Dietary co-treated with Dietary Sucrose co-treated with the compound co-treated with Glucose] results in decreased expression of IGKV4-70 mRNA (PMID 37567420)
- [lard co-treated with Cholesterol, Dietary co-treated with Dietary Sucrose co-treated with the compound co-treated with Glucose co-treated with 2,4-Dichlorophenoxyacetic Acid] results in increased expression of IGKV4-86 mRNA (PMID 37567420)
- [lard co-treated with Cholesterol, Dietary co-treated with Dietary Sucrose co-treated with the compound co-treated with Glucose] results in decreased expression of IGKV4-90 mRNA (PMID 37567420)
- [lard co-treated with Cholesterol, Dietary co-treated with Dietary Sucrose co-treated with the compound co-treated with Glucose co-treated with 2,4-Dichlorophenoxyacetic Acid] results in increased expression of IGKV5-45 mRNA (PMID 37567420)
- [lard co-treated with Cholesterol, Dietary co-treated with Dietary Sucrose co-treated with the compound co-treated with Glucose] results in decreased expression of IGKV6-23 mRNA (PMID 37567420)
- [lard co-treated with Cholesterol, Dietary co-treated with Dietary Sucrose co-treated with the compound co-treated with Glucose] results in decreased expression of IGKV6-25 mRNA (PMID 37567420)
- [lard co-treated with Cholesterol, Dietary co-treated with Dietary Sucrose co-treated with the compound co-treated with Glucose co-treated with 2,4-Dichlorophenoxyacetic Acid] results in increased expression of IGKV6-32 mRNA (PMID 37567420)
- [lard co-treated with Cholesterol, Dietary co-treated with Dietary Sucrose co-treated with the compound co-treated with Glucose co-treated with 2,4-Dichlorophenoxyacetic Acid] results in increased expression of IGKV8-24 mRNA (PMID 37567420)
- [lard co-treated with Cholesterol, Dietary co-treated with Dietary Sucrose co-treated with the compound co-treated with Glucose co-treated with Herbicides] results in increased expression of IGLC2 mRNA (PMID 37567420)
- [lard co-treated with Cholesterol, Dietary co-treated with Dietary Sucrose co-treated with the compound co-treated with Glucose co-treated with Herbicides] results in increased expression of IGLV1 mRNA (PMID 37567420)
- [lard co-treated with Cholesterol, Dietary co-treated with Dietary Sucrose co-treated with the compound co-treated with Glucose] results in increased expression of IGLV2 mRNA (PMID 37567420)
- [lard co-treated with Cholesterol, Dietary co-treated with Dietary Sucrose co-treated with the compound co-treated with Glucose co-treated with Glyphosate] results in increased expression of IGTP mRNA (PMID 37567420)
- [lard co-treated with Cholesterol, Dietary co-treated with Dietary Sucrose co-treated with the compound co-treated with Glucose co-treated with 2,4-Dichlorophenoxyacetic Acid] results in increased expression of IIGP1 mRNA (PMID 37567420)
- [the compound co-treated with Sorbic Acid] results in increased expression of IL10 protein (PMID 39519554)
- [lard co-treated with Cholesterol, Dietary co-treated with Dietary Sucrose co-treated with the compound co-treated with Glucose co-treated with 2,4-Dichlorophenoxyacetic Acid] results in increased expression of IL12B mRNA (PMID 37567420)
- [lard co-treated with Cholesterol, Dietary co-treated with Dietary Sucrose co-treated with the compound co-treated with Glucose] results in decreased expression of IL12RB2 mRNA (PMID 37567420)
- [the compound co-treated with Sodium Benzoate] results in increased expression of IL17A protein (PMID 39519554)
- [the compound co-treated with Sodium Nitrite] results in increased expression of IL17A protein (PMID 39519554)
- [the compound co-treated with Sorbic Acid] results in increased expression of IL17A protein (PMID 39519554)
- [lard co-treated with Cholesterol, Dietary co-treated with Dietary Sucrose co-treated with the compound co-treated with Glucose co-treated with Glyphosate] results in increased expression of IL18RAP mRNA (PMID 37567420)
- [lard co-treated with Cholesterol, Dietary co-treated with Dietary Sucrose co-treated with the compound co-treated with Glucose] results in decreased expression of IL18RAP mRNA (PMID 37567420)
- [the compound co-treated with Ethanol] results in increased expression of IL1B mRNA (PMID 26858005)
- [lard co-treated with Cholesterol, Dietary co-treated with Dietary Sucrose co-treated with the compound co-treated with Glucose] results in increased expression of IL1RN mRNA (PMID 37567420)
- [lard co-treated with Cholesterol, Dietary co-treated with Dietary Sucrose co-treated with the compound co-treated with Glucose co-treated with Glyphosate] results in increased expression of IL27 mRNA (PMID 37567420)
- [lard co-treated with Cholesterol, Dietary co-treated with Dietary Sucrose co-treated with the compound co-treated with Glucose] results in decreased expression of IL31RA mRNA (PMID 37567420)
- [Dietary Fats co-treated with Cholesterol, Dietary co-treated with Dietary Sucrose co-treated with the compound co-treated with Ethanol] results in increased expression of IL6 protein (PMID 37271273)
- [Dietary Fats co-treated with Cholesterol, Dietary co-treated with Dietary Sucrose co-treated with the compound] results in increased expression of IL6 protein (PMID 37271273)
- [the compound co-treated with Sorbic Acid] results in increased expression of IL6 protein (PMID 39519554)
- Ethanol inhibits the reaction [the compound results in increased expression of INS1 protein] (PMID 26858005)
- the compound inhibits the reaction [Ethanol results in increased expression of INS1 protein] (PMID 26858005)
- Phenylbutyrates inhibits the reaction [the compound results in decreased expression of INSIG1 protein] (PMID 22698815)
- [lard co-treated with Cholesterol, Dietary co-treated with Dietary Sucrose co-treated with the compound co-treated with Glucose] results in increased expression of IP6K3 mRNA (PMID 37567420)
- [lard co-treated with Cholesterol, Dietary co-treated with Dietary Sucrose co-treated with the compound co-treated with Glucose co-treated with Glyphosate] results in increased expression of IRF1 mRNA (PMID 37567420)
- [the compound co-treated with Ethanol] results in increased expression of IRF3 protein (PMID 26858005)
- the compound promotes the reaction [Ethanol results in increased expression of IRF3 mRNA] (PMID 26858005)
- [the compound co-treated with Ethanol] results in increased expression of IRF7 protein (PMID 26858005)
- [lard co-treated with Cholesterol, Dietary co-treated with Dietary Sucrose co-treated with the compound co-treated with Glucose co-treated with Glyphosate] results in increased expression of IRF7 mRNA (PMID 37567420)
- [lard co-treated with Cholesterol, Dietary co-treated with Dietary Sucrose co-treated with the compound co-treated with Glucose co-treated with Glyphosate] results in increased expression of IRGM1 mRNA (PMID 37567420)
- [lard co-treated with Cholesterol, Dietary co-treated with Dietary Sucrose co-treated with the compound co-treated with Glucose co-treated with Glyphosate] results in increased expression of IRGM2 mRNA (PMID 37567420)
- [lard co-treated with Cholesterol, Dietary co-treated with Dietary Sucrose co-treated with the compound co-treated with Glucose co-treated with 2,4-Dichlorophenoxyacetic Acid] results in decreased expression of ISLR2 mRNA (PMID 37567420)
- [lard co-treated with Cholesterol, Dietary co-treated with Dietary Sucrose co-treated with the compound co-treated with Glucose co-treated with 2,4-Dichlorophenoxyacetic Acid] results in increased expression of ISM2 mRNA (PMID 37567420)
- [lard co-treated with Cholesterol, Dietary co-treated with Dietary Sucrose co-treated with the compound co-treated with Glucose] results in decreased expression of ISM2 mRNA (PMID 37567420)
- [lard co-treated with Cholesterol, Dietary co-treated with Dietary Sucrose co-treated with the compound co-treated with Glucose] results in decreased expression of ITIH2 mRNA (PMID 37567420)
- [lard co-treated with Cholesterol, Dietary co-treated with Dietary Sucrose co-treated with the compound co-treated with Glucose] results in decreased expression of IZUMO1 mRNA (PMID 37567420)
- [lard co-treated with Cholesterol, Dietary co-treated with Dietary Sucrose co-treated with the compound co-treated with Glucose] results in decreased expression of KCNG1 mRNA (PMID 37567420)
- [lard co-treated with Cholesterol, Dietary co-treated with Dietary Sucrose co-treated with the compound co-treated with Glucose co-treated with Herbicides] results in decreased expression of KCNG3 mRNA (PMID 37567420)
- [lard co-treated with Cholesterol, Dietary co-treated with Dietary Sucrose co-treated with the compound co-treated with Glucose co-treated with Herbicides] results in increased expression of KCNH1 mRNA (PMID 37567420)
- [lard co-treated with Cholesterol, Dietary co-treated with Dietary Sucrose co-treated with the compound co-treated with Glucose] results in decreased expression of KCNH1 mRNA (PMID 37567420)
- [lard co-treated with Cholesterol, Dietary co-treated with Dietary Sucrose co-treated with the compound co-treated with Glucose] results in increased expression of KCNH6 mRNA (PMID 37567420)
- [lard co-treated with Cholesterol, Dietary co-treated with Dietary Sucrose co-treated with the compound co-treated with Glucose co-treated with 2,4-Dichlorophenoxyacetic Acid] results in increased expression of KCNIP2 mRNA (PMID 37567420)
- [lard co-treated with Cholesterol, Dietary co-treated with Dietary Sucrose co-treated with the compound co-treated with Glucose co-treated with 2,4-Dichlorophenoxyacetic Acid] results in decreased expression of KCNMA1 mRNA (PMID 37567420)
- [lard co-treated with Cholesterol, Dietary co-treated with Dietary Sucrose co-treated with the compound co-treated with Glucose] results in decreased expression of KCNMB3 mRNA (PMID 37567420)
- [lard co-treated with Cholesterol, Dietary co-treated with Dietary Sucrose co-treated with the compound co-treated with Glucose co-treated with Glyphosate] results in decreased expression of KCTD8 mRNA (PMID 37567420)
- the compound results in increased expression of and results in increased activity of KHK protein (PMID 18395287)
- [lard co-treated with Cholesterol, Dietary co-treated with Dietary Sucrose co-treated with the compound co-treated with Glucose co-treated with Herbicides] results in increased expression of KIF19B mRNA (PMID 37567420)
- [lard co-treated with Cholesterol, Dietary co-treated with Dietary Sucrose co-treated with the compound co-treated with Glucose] results in decreased expression of KIF20B mRNA (PMID 37567420)
- [lard co-treated with Cholesterol, Dietary co-treated with Dietary Sucrose co-treated with the compound co-treated with Glucose co-treated with Glyphosate] results in decreased expression of KIF27 mRNA (PMID 37567420)
- [lard co-treated with Cholesterol, Dietary co-treated with Dietary Sucrose co-treated with the compound co-treated with Glucose co-treated with Glyphosate] results in increased expression of KIF4 mRNA (PMID 37567420)
- [lard co-treated with Cholesterol, Dietary co-treated with Dietary Sucrose co-treated with the compound co-treated with Glucose co-treated with Glyphosate] results in increased expression of KLK1B4 mRNA (PMID 37567420)
- [lard co-treated with Cholesterol, Dietary co-treated with Dietary Sucrose co-treated with the compound co-treated with Glucose] results in increased expression of KLRD1 mRNA (PMID 37567420)
- [lard co-treated with Cholesterol, Dietary co-treated with Dietary Sucrose co-treated with the compound co-treated with Glucose co-treated with Glyphosate] results in increased expression of KLRG1 mRNA (PMID 37567420)
- [lard co-treated with Cholesterol, Dietary co-treated with Dietary Sucrose co-treated with the compound co-treated with Glucose co-treated with Glyphosate] results in increased expression of KNL1 mRNA (PMID 37567420)
- [lard co-treated with Cholesterol, Dietary co-treated with Dietary Sucrose co-treated with the compound co-treated with Glucose co-treated with Glyphosate] results in decreased expression of KRT17 mRNA (PMID 37567420)
- [lard co-treated with Cholesterol, Dietary co-treated with Dietary Sucrose co-treated with the compound co-treated with Glucose] results in increased expression of KRT17 mRNA (PMID 37567420)
- [lard co-treated with Cholesterol, Dietary co-treated with Dietary Sucrose co-treated with the compound co-treated with Glucose co-treated with 2,4-Dichlorophenoxyacetic Acid] results in decreased expression of KRT20 mRNA (PMID 37567420)
- [lard co-treated with Cholesterol, Dietary co-treated with Dietary Sucrose co-treated with the compound co-treated with Glucose] results in increased expression of KRT20 mRNA (PMID 37567420)
- [lard co-treated with Cholesterol, Dietary co-treated with Dietary Sucrose co-treated with the compound co-treated with Glucose] results in increased expression of KRT5 mRNA (PMID 37567420)
- [lard co-treated with Cholesterol, Dietary co-treated with Dietary Sucrose co-treated with the compound co-treated with Glucose] results in increased expression of KYNU mRNA (PMID 37567420)

Compound: Fructose (MeSH D005632)
